Pathway figure: Regulation of IGF signaling by p53
Paper: Modulation of mammalian life span by the short isoform of p53. Bernhard Maier, et al. Genes Dev. 2004 Feb 1;18(3):306-319. PMC338283, Figure 9

Caption: A model for the regulation of IGF signaling by p53. (A) Hierarchy of IGF control in normal cells. Major phosphorylation events that occur upon ligand binding are indicated by the “P”s circled in yellow and are connected by green arrows. The pathway bifurcates at Akt/PKB into an FKHR-dependent proliferation branch (right) and a TOR/S6 kinase-dependent anabolic branch (left). p53 exerts several layers of control over the first steps of the cascade (solid red arrows), but also has a fail-safe mechanism of control via p21 late in the cascade (dotted red arrow). (B) Disruption of IGF control by p44. The interaction of p44 with p53 results in permanent activation of the IGF-R, simultaneously triggering growth via the IGF pathway (green arrows) and cell-cycle arrest via Ras (blue arrows).
